Organism: Bacillus subtilis 168
Source: DBTBS 4.1

Genes
Genes Synonyms Direction Genome position Function COG ID
secA ts-341 - 3628310..3630835 COG0653U
prfB
- 3627139..3628240 COG1186J

Operon evidence: Northern blotting (3.8 kb transcript)
Reference: Herbort M, et al. (1999)
Comments: A shorter 0.3 kb transcript, perhaps due to premature termination inside secA, was also detected.

Promoters

Binding factor Regulation Location Absolute position Binding seq.(cis-element) Experimental evidence
SigA Promoter -42:+11 3630898..3630950 CAAATTCTTTGGAAATAACAAAAGGTATGATATGATAATGAGAGGTATACATG Herbort M, et al. (1999): PE RG, Western blotting

Terminator

Terminator sequence Absolute position Position from stop codon Free energy [kcal/mol] Downstream of
ATAAGCTGAAAAACACACCTGATGCATACGGGTGTGTTTTTTTATTTCTTAT
            >>>>>>>>>       <<<<<<<<<
3627106..3627130
9..33
-15.0
prfB

Regulated operon: secA-prfB
